# RutR regulon

Organism: Oceanicola batsensis HTCC2597
Source: RegPrecise 3
Regulator type: Transcription factor
Regulation mode: repressor
Size: 5 genes in 3 operons
Method: comparative genomics reconstruction; positions are relative to the first gene's start codon

Regulated operons:
Operon rutR
  Site: TTTTGACCAATCGGTCAAAG at -177 (score 5.9)
  rutR (OB2597_04330): Transcriptional regulator RutR of pyrimidine catabolism, TetR family
Operon pydX-OB2597_04350-pydA
  Site: AATTTACCATTTGATAAAAA at -66 (score 5.9)
  pydX (OB2597_04355): Pyridine nucleotide-disulphide oxidoreductase associated with reductive pyrimidine catabolism
  OB2597_04350: Hypothetical protein
  pydA (OB2597_04345): Dihydropyrimidine dehydrogenase [NADP+] (EC 1.3.1.2)
Operon pydC
  Site: CTTTGACCGATTGGTCAAAA at -43 (score 6)
  pydC (OB2597_04325): Beta-ureidopropionase (EC 3.5.1.6)

Biological process: Pyrimidine utilization
Effector: Uracil
Regulator family: TetR
Regulator locus tag: OB2597_04330
Regulog: RutR - Rhodobacterales
